Organism: Actinobacillus pleuropneumoniae serotype 3 (strain JL03)

Sub-pathway: CTP from UDP
Step 2 of 2: CTP synthase, gene pyrG (APJL_0137), UniProt B0BS41, EC 6.3.4.2
  UTP + L-glutamine + ATP + H2O = CTP + L-glutamate + ADP + phosphate + 2 H(+) [RHEA:26426]
  L-glutamine + H2O = L-glutamate + NH4(+) [RHEA:15889]
  UTP + NH4(+) + ATP = CTP + ADP + phosphate + 2 H(+) [RHEA:16597]
  Regulation: Allosterically activated by GTP, when glutamine is the substrate; GTP has no effect on the reaction when ammonia is the substrate. The allosteric effector GTP functions by stabilizing the protein conformation that binds the tetrahedral intermediate(s) formed during glutamine hydrolysis. Inhibited by the product CTP, via allosteric rather than competitive inhibition.
  Evidence for the pathway: by sequence model

Pathway: CTP biosynthesis via de novo pathway (pyrimidine metabolism) in Actinobacillus pleuropneumoniae serotype 3 (strain JL03).
